SASS6 (Homo sapiens): relations recorded in PhosphoSitePlus

SASS6 has its phosphorylation controlled by CDK1 [PMID 16964243, 18669648, 19690332, 20068231, 21712546, 23186163 and 7 more].